MNXR185830: reaction in the MetaNetX namespace

Reaction: diphosphate + ACYL-COA + AMP = ATP + CoA + Fatty-Acids
Not balanced or not checked.

The same reaction in each source database:
- ModelSEED rxn44617: ATP + CoA + Fatty-Acids = PPi + AMP + H+ + ACYL-COA
